Ortholog: archaeal flagellar protein FlaF
KEGG ortholog K07329
Symbol: flaF

Functional classification
* KEGG Orthology (KO) > Brite Hierarchies > Protein families: signaling and cellular processes > Secretion system
* KEGG Orthology (KO) > Brite Hierarchies > Protein families: signaling and cellular processes > Bacterial motility proteins
* Secretion system > Type II secretion system > Archaeal flagellar protein
* Bacterial motility proteins > Flagellar system > Archaeal flagellar assembly proteins

Cross-references
* COG: COG3353
